Pathway figure: Involvement of the IRE1Alpha-XBP1 Pathway and XBP1s-Dependent Transcriptional Reprogramming in Metabolic Diseases
Paper: Involvement of the IRE1α-XBP1 Pathway and XBP1s-Dependent Transcriptional Reprogramming in Metabolic Diseases. Rong Wu, et al. DNA Cell Biol. 2015 Jan 1;34(1):6-18. PMC4281841, FIG. 2.
Automatic matches of the figure's words to Homo sapiens gene names (unchecked): CLOCK, FAS, PPARA, DGAT2, CES1

Caption: The IRE1α-XBP1 pathway in hepatic lipogenesis. (a) XBP1s directly regulates the expression of a subset of lipogenic genes. (b) XBP1 ablation activates IRE1α because of feedback regulation of IRE1α activity caused by the abundance of its substrate XBP1s. Hyperactivated IRE1α then downregulates the expression of a group of lipid metabolism genes, including Angptl3 and the carboxylesterase1 (Ces1) gene family, by regulated IRE1-dependent decay (RIDD). (c) XBP1s regulates TG-rich VLDL assembly and secretion in hepatocyte-specific IRE1α deletion mice under physiological conditions, which affects MTP activity by regulating PDI at the transcriptional level. (d) XBP1s can interact with the promoter of the SREBP-1c gene following insulin treatment, thereby mediating lipogenesis. (e) XBP1s overexpression stimulates transcription by the FAS promoter. (f) A disordered circadian clock results in the constitutive activation of the IRE1α-XBP1 pathway, thus influencing hepatic lipid metabolism. (g) Hepatic IRE1α-XBP1 signaling is activated by prolonged fasting. Then, XBP1s can directly bind to the endogenous PPARα promoter and upregulate PPARα expression, thereby modulating mitochondrial β-oxidation and ketogenesis. MTP, microsomal triglyceride transfer protein; PPARα, peroxisome proliferator activator receptor α; PDI, protein disulfide isomerase; TG, triglyceride; VLDL, very-low-density lipoprotein.
